trimethyltin chloride
Mus musculus, Comparative Toxicogenomics Database, MeSH C040533

Trimethyltin chloride results in increased expression of protein:
- Ahcyl1, Aldh1b1, Bax, Calr, Ccdc47, Coa7, Enoph1, Flna, Kyat1, Lman2, Lrpprc, Me2, Mogs, Mtch1, Nedd4, Nploc4, Phb1, Psmb5, Psmb6, Psmb7, Psmd11, Rhot2, Sec63, Smarcc2, Suclg1, Uba1 (PMID 37838251)
- Prok2, Prokr2, Rela, Tnf (PMID 36696940)
- Gfap, Slc1a2, Slc1a3 (PMID 37164060)

Trimethyltin chloride results in decreased expression of protein:
- Atg5, Bcl2, Cbl, Commd1, Ddx3x, Gapdhs, Hdac1, Lyn, mt-Nd5, Pdha1, Pgk1, Rps6ka5, Tmem33 (PMID 37838251)
- Dlg4, Syn1, Syp (PMID 36696940)
- Slc1a1, Slc1a6, Slc1a7 (PMID 37164060)
- Ppargc1a (PMID 33865920)

Trimethyltin chloride results in increased expression of mRNA:
- Aqp4, Casp8, Casp9, Gfap, Slc1a2, Slc1a3 (PMID 37164060)
- Bax, Casp3, Coa7, Suclg1 (PMID 37838251)

Trimethyltin chloride results in decreased expression of mRNA:
- Atg5, Bcl2, mt-Nd5 (PMID 37838251)
- Slc1a1, Slc1a6, Slc1a7 (PMID 37164060)
- Eef1a1 (PMID 27015953)

Trimethyltin chloride results in increased cleavage of protein:
- Casp3 (PMID 37838251)

Trimethyltin chloride affects the phosphorylation of protein:
- Prkaa1 (PMID 33865920)

Interactions in context:
- artemisinin inhibits the reaction [trimethyltin chloride results in decreased expression of DLG4 protein] (PMID 36696940)
- 1,3-dihydro-1-(1-((4-(6-phenyl-1H-imidazo(4,5-g)quinoxalin-7-yl)phenyl)methyl)-4-piperidinyl)-2H-benzimidazol-2-one inhibits the reaction [[trimethyltin chloride results in increased abundance of trimethyltin] which results in increased expression of HSD11B1 mRNA] (PMID 30993381)
- 2-(2-amino-3-methoxyphenyl)-4H-1-benzopyran-4-one inhibits the reaction [[trimethyltin chloride results in increased abundance of trimethyltin] which results in increased expression of HSD11B1 mRNA] (PMID 30993381)
- Corticosterone promotes the reaction [[trimethyltin chloride results in increased abundance of trimethyltin] which results in increased expression of HSD11B1 mRNA] (PMID 30993381)
- LY 290042 inhibits the reaction [[trimethyltin chloride results in increased abundance of trimethyltin] which results in increased expression of HSD11B1 mRNA] (PMID 30993381)
- Mifepristone inhibits the reaction [Corticosterone promotes the reaction [[trimethyltin chloride results in increased abundance of trimethyltin] which results in increased expression of HSD11B1 mRNA]] (PMID 30993381)
- SB 203580 inhibits the reaction [[trimethyltin chloride results in increased abundance of trimethyltin] which results in increased expression of HSD11B1 mRNA] (PMID 30993381)
- Spironolactone inhibits the reaction [Corticosterone promotes the reaction [[trimethyltin chloride results in increased abundance of trimethyltin] which results in increased expression of HSD11B1 mRNA]] (PMID 30993381)
- [[trimethyltin chloride results in increased abundance of trimethyltin] which co-treated with Corticosterone] results in increased expression of HSD11B1 mRNA (PMID 30993381)
- [trimethyltin chloride results in increased abundance of trimethyltin] which results in increased activity of HSD11B1 protein (PMID 30993381)
- [trimethyltin chloride results in increased abundance of trimethyltin] which results in increased expression of HSD11B1 mRNA (PMID 30993381)
- 11-dehydrocorticosterone promotes the reaction [[trimethyltin chloride results in increased abundance of trimethyltin] which results in increased expression of IL6 mRNA] (PMID 30993381)
- 1,3-dihydro-1-(1-((4-(6-phenyl-1H-imidazo(4,5-g)quinoxalin-7-yl)phenyl)methyl)-4-piperidinyl)-2H-benzimidazol-2-one inhibits the reaction [[trimethyltin chloride results in increased abundance of trimethyltin] which results in increased expression of IL6 mRNA] (PMID 30993381)
- 2-(2-amino-3-methoxyphenyl)-4H-1-benzopyran-4-one inhibits the reaction [[trimethyltin chloride results in increased abundance of trimethyltin] which results in increased expression of IL6 mRNA] (PMID 30993381)
- Corticosterone promotes the reaction [[trimethyltin chloride results in increased abundance of trimethyltin] which results in increased expression of IL6 mRNA] (PMID 30993381)
- Dexamethasone inhibits the reaction [[trimethyltin chloride results in increased abundance of trimethyltin] which results in increased expression of IL6 mRNA] (PMID 30993381)
- INS1 protein inhibits the reaction [[trimethyltin chloride results in increased abundance of trimethyltin] which results in increased expression of IL6 mRNA] (PMID 30993381)
- LY 290042 inhibits the reaction [[trimethyltin chloride results in increased abundance of trimethyltin] which results in increased expression of IL6 mRNA] (PMID 30993381)
- Resveratrol analog inhibits the reaction [[trimethyltin chloride results in increased abundance of trimethyltin] which results in increased expression of IL6 mRNA] (PMID 30993381)
- SB 203580 inhibits the reaction [[trimethyltin chloride results in increased abundance of trimethyltin] which results in increased expression of IL6 mRNA] (PMID 30993381)
- Spironolactone inhibits the reaction [Corticosterone promotes the reaction [[trimethyltin chloride results in increased abundance of trimethyltin] which results in increased expression of IL6 mRNA]] (PMID 30993381)
- Spironolactone inhibits the reaction [[trimethyltin chloride results in increased abundance of trimethyltin] which results in increased expression of IL6 mRNA] (PMID 30993381)
- [trimethyltin chloride results in increased abundance of trimethyltin] which results in increased expression of IL6 mRNA (PMID 30993381)
- [trimethyltin chloride results in increased abundance of trimethyltin] which results in increased secretion of IL6 protein (PMID 30993381)
- 2-(2-amino-3-methoxyphenyl)-4H-1-benzopyran-4-one inhibits the reaction [[trimethyltin chloride results in increased abundance of trimethyltin] which results in increased expression of NOS2 mRNA] (PMID 30993381)
- SB 203580 inhibits the reaction [[trimethyltin chloride results in increased abundance of trimethyltin] which results in increased expression of NOS2 mRNA] (PMID 30993381)
- [trimethyltin chloride results in increased abundance of trimethyltin] which results in increased expression of NOS2 mRNA (PMID 30993381)
- artemisinin inhibits the reaction [trimethyltin chloride results in increased expression of PROK2 protein] (PMID 36696940)
- artemisinin inhibits the reaction [trimethyltin chloride results in increased expression of PROKR2 protein] (PMID 36696940)
- artemisinin inhibits the reaction [trimethyltin chloride results in increased expression of RELA protein] (PMID 36696940)
- Resveratrol analog inhibits the reaction [[trimethyltin chloride results in increased abundance of trimethyltin] which affects the localization of RELA protein] (PMID 30993381)
- [trimethyltin chloride results in increased abundance of trimethyltin] which affects the localization of RELA protein (PMID 30993381)
- artemisinin inhibits the reaction [trimethyltin chloride results in decreased expression of SYN1 protein] (PMID 36696940)
- artemisinin inhibits the reaction [trimethyltin chloride results in decreased expression of SYP protein] (PMID 36696940)
- artemisinin inhibits the reaction [trimethyltin chloride results in increased expression of TNF protein] (PMID 36696940)

Effects on cell and tissue processes:
- trimethyltin chloride results in decreased cellular metabolic process, in Neurons, Cell Line, Tumor (PMID 33865920)
- trimethyltin chloride results in increased glutamate biosynthetic process, in Retina (PMID 37164060)
- [trimethyltin chloride results in increased abundance of trimethyltin] promotes the reaction [LEPR protein affects glutamate decarboxylase activity], in GABAergic Neurons (PMID 30993381)
- trimethyltin chloride affects learning (PMID 37838251)
- trimethyltin chloride affects lipid catabolic process, in Cerebral Cortex (PMID 33865920)
- trimethyltin chloride affects lipid catabolic process, in Cerebellum (PMID 33865920)
- trimethyltin chloride affects lipid catabolic process, in Hippocampus (PMID 33865920)
- trimethyltin chloride affects lipid catabolic process, in Pons (PMID 33865920)
- trimethyltin chloride affects lipid catabolic process, in Medulla Oblongata (PMID 33865920)
- trimethyltin chloride affects lipid catabolic process, in Neurons, Cell Line, Tumor (PMID 33865920)
- [trimethyltin chloride affects lipid catabolic process] which affects the abundance of Malondialdehyde, in Pons (PMID 33865920)
- [trimethyltin chloride affects lipid catabolic process] which results in increased abundance of Malondialdehyde, in Cerebral Cortex (PMID 33865920)
- [trimethyltin chloride affects lipid catabolic process] which results in increased abundance of Malondialdehyde, in Cerebellum (PMID 33865920)
- [trimethyltin chloride affects lipid catabolic process] which results in increased abundance of Malondialdehyde, in Hippocampus (PMID 33865920)
- [trimethyltin chloride affects lipid catabolic process] which results in increased abundance of Malondialdehyde, in Medulla Oblongata (PMID 33865920)
- [trimethyltin chloride affects lipid catabolic process] which results in increased abundance of Malondialdehyde, in Neurons, Cell Line, Tumor (PMID 33865920)
- trimethyltin chloride affects memory (PMID 37838251)
- trimethyltin chloride results in decreased mitochondrion organization, in Hippocampus, Mitochondria (PMID 37838251)
- trimethyltin chloride results in increased positive regulation of apoptotic process, in Retina (PMID 37164060)
- trimethyltin chloride results in increased positive regulation of cell death, in Embryonic Stem Cells, Cells, Cultured (PMID 27015953)
- trimethyltin chloride results in increased positive regulation of cell death, in Neural Stem Cells, Cells, Cultured (PMID 27015953)
- trimethyltin chloride results in decreased P-type sodium:potassium-exchanging transporter activity, in Hippocampus (PMID 33865920, 37838251)
- trimethyltin chloride results in decreased P-type sodium:potassium-exchanging transporter activity, in Medulla Oblongata (PMID 33865920)
- trimethyltin chloride results in decreased P-type sodium:potassium-exchanging transporter activity, in Neurons, Cell Line, Tumor (PMID 33865920)
- trimethyltin chloride results in decreased superoxide dismutase activity, in Cerebral Cortex (PMID 33865920)
- trimethyltin chloride results in decreased superoxide dismutase activity, in Hippocampus (PMID 33865920)
- trimethyltin chloride results in decreased superoxide dismutase activity, in Pons (PMID 33865920)
- trimethyltin chloride results in decreased superoxide dismutase activity, in Medulla Oblongata (PMID 33865920)
- trimethyltin chloride results in decreased superoxide dismutase activity, in Neurons, Cell Line, Tumor (PMID 33865920)
